# RNA polymerase II complex (RPB1, RAP74, CDK8, CYCC, SRB7, BAF190, BAF47), chromatin structure modifying

Organism: Homo sapiens
Source: CORUM
Cell line: HeLa cells
Purification: far western blotting
Reference: PMID 9710619

RNA polymerase II complex contains chromatin structure remodeling activity and histone acetyltransferase activity. Notably, the general transcription factors are absent from this complex. Since the authors did not specify SNF2 (= SMARCA), we used isoform SNF2A (=SMARCA2).

Subunits (7):
- CDK8 (cyclin dependent kinase 8): Cyclin-dependent kinase 8
- SMARCB1 (SWI/SNF related BAF chromatin remodeling complex subunit B1): SWI/SNF-related matrix-associated actin-dependent regulator of chromatin subfamily B member 1
- GTF2F1 (general transcription factor IIF subunit 1): General transcription factor IIF subunit 1
- CCNC (cyclin C): Cyclin-C
- SMARCA2 (SWI/SNF related BAF chromatin remodeling complex subunit ATPase 2): Probable global transcription activator SNF2L2
- MED21 (mediator complex subunit 21): Mediator of RNA polymerase II transcription subunit 21
- POLR2A (RNA polymerase II subunit A): DNA-directed RNA polymerase II subunit RPB1

Functions: DNA binding; nucleus; DNA topological change; DNA-templated transcription
